C1x-C1y:*-O7x:C1y+C2x-C1y+C2x; O6a-O7x:*-C1y:C6a-C7x
KEGG reaction class RC02572 (atom-type changes at the reaction centre, the different atoms and the matched atoms)

Substrate-product pairs
- Costunolide / Germacrene A acid
- Eupatolide / 8beta-Hydroxygermacrene A acid

Reactions
- Germacrene A acid + [Reduced NADPH---hemoprotein reductase] + Oxygen <=> Costunolide + [Oxidized NADPH---hemoprotein reductase] + 2 H2O (R09575)
- 8beta-Hydroxygermacrene A acid + [Reduced NADPH---hemoprotein reductase] + Oxygen <=> Eupatolide + [Oxidized NADPH---hemoprotein reductase] + 2 H2O (R12270)

Pathways
- Sesquiterpenoid and triterpenoid biosynthesis (rn00909)
- Biosynthesis of secondary metabolites (rn01110)

Orthologs
- costunolide synthase [EC:1.14.14.150] (K20561)
